Curated chemical-gene interactions, Comparative Toxicogenomics Database
Organism: organism not stated

Interactions in context:
- CYP4B1 protein results in increased metabolism of the compound (PMID 18713828)

Compound: benzidine (MeSH C029876)
